Organism: Homo sapiens (Human)

Member: N-acetylneuraminylgalactosylglucosyl-glucoside beta-1,4-N- acetylgalactosaminyltransferase 2, gene B4GALNT2, UniProt Q8NHY0, EC 2.4.1.165
  an N-acetyl-alpha-neuraminyl-(2->3)-beta-D-galactosyl derivative + UDP-N-acetyl-alpha-D-galactosamine => an N-acetyl-beta-D-galactosaminyl-(1->4)-[N-acetyl-alpha-neuraminyl-(2->3)]-beta-D-galactosyl derivative + UDP + H(+) [RHEA:81947] PMID:12678917, PMID:35409292
  a 3-O-{alpha-Neu5Ac-(2->3)-beta-D-Gal-(1->3)-[alpha-Neu5Ac-(2->6)]-alpha-D-GalNAc}-L-seryl-[protein] + UDP-N-acetyl-alpha-D-galactosamine => a 3-O-{[alpha-Neu5Ac-(2->3)]-beta-D-GalNAc-(1->4)-beta-D-Gal-(1->3)-[alpha-Neu5Ac-(2->6)]-alpha-D-GalNAc}-L-seryl-[protein] + UDP + H(+) [RHEA:81955] PMID:35409292
  a 3-O-{alpha-Neu5Ac-(2->3)-beta-D-Gal-(1->3)-[alpha-Neu5Ac-(2->6)]-alpha-D-GalNAc}-L-threonyl-[protein] + UDP-N-acetyl-alpha-D-galactosamine => a 3-O-{[alpha-Neu5Ac-(2->3)]-beta-D-GalNAc-(1->4)-beta-D-Gal-(1->3)-[alpha-Neu5Ac-(2->6)]-alpha-D-GalNAc}-L-threonyl-[protein] + UDP + H(+) [RHEA:81971] PMID:35409292
  a neolactoside IV(3)-alpha-NeuAc-nLc4Cer + UDP-N-acetyl-alpha-D-galactosamine => a neolactoside IV(4)-GalNAc,IV(3)-alpha-NeuAc-nLc4Cer + UDP + H(+) [RHEA:82011] PMID:16024623
  Location: [Isoform 1]: Golgi apparatus, trans-Golgi network membrane; Single-pass type II membrane protein. Cytoplasmic vesicle membrane; Single-pass type II membrane protein. [Isoform 2]: Golgi apparatus, trans-Golgi network membrane; Single-pass type II membrane protein
  Function: Beta-1,4 N-acetylgalactosaminyltransferase involved in the biosynthesis of Sd(a) histo-blood group antigen. Catalyzes the transfer of N-acetylgalactosamine (GalNAc) group in a beta-1,4-linkage from UDP-GalNAc to the galactose residue of NeuAcalpha2->3Gal-R to form Sd(a) glycan epitope GalNAcbeta1->4(NeuAcalpha2->3)Gal-R. The Sd(a) epitope is carried in O- and N-linked glycoproteins and glycolipids, including O-linked core 1 structures on GYPA/glycophorin, SLC4A1 and SLC29A1 in erythrocytes, N-linked glycans attached to the Tamm-Horsfall glycoprotein UMOD/uromodulin in renal fluids, O-linked core 3 glycans on mucins in colon and neolactosides in gastric mucosa (PubMed:12678917, PubMed:14688233, PubMed:16024623, PubMed:35409292). Confers protection against influenza A virus strains that attach to NeuAcalpha2->3-carrying host receptors. Modifies N-glycan chains on host receptors and prevents virus entry into cells (PubMed:28813663).
  Evidence for the pathway: experimental (PMID:35409292)
Member: Beta-1,4-galactosyltransferase 1, gene B4GALT1, UniProt P15291, EC 2.4.1.-, 2.4.1.38, 2.4.1.22, 2.4.1.90, 2.4.1.275
  D-glucose + UDP-alpha-D-galactose => lactose + UDP + H(+) [RHEA:12404] PMID:16157350
  an N-acetyl-beta-D-glucosaminyl derivative + UDP-alpha-D-galactose => a beta-D-galactosyl-(1->4)-N-acetyl-beta-D-glucosaminyl derivative + UDP + H(+) [RHEA:22932] PMID:16157350, PMID:29133956, PMID:37632720, PMID:38321209
  N-acetyl-D-glucosamine + UDP-alpha-D-galactose => beta-D-galactosyl-(1->4)-N-acetyl-D-glucosamine + UDP + H(+) [RHEA:17745] PMID:16157350
  a beta-D-GlcNAc-(1->3)-beta-D-Gal-(1->4)-beta-D-Glc-(1<->1)-Cer(d18:1(4E)) + UDP-alpha-D-galactose => a neolactoside nLc4Cer(d18:1(4E)) + UDP + H(+) [RHEA:31499]
  a beta-D-glucosylceramide + UDP-alpha-D-galactose => a beta-D-galactosyl-(1->4)-beta-D-glucosyl-(1<->1)-ceramide + UDP + H(+) [RHEA:62552]
  a neolactoside IV(3)-beta-GlcNAc-nLc4Cer + UDP-alpha-D-galactose => a neolactoside nLc6Cer + UDP + H(+) [RHEA:62548]
  an N(4)-{beta-D-GlcNAc-(1->2)-alpha-D-Man-(1->3)-[beta-D-GlcNAc-(1->4)]-[beta-D-Gal-(1->4)-beta-D-GlcNAc-(1->2)-alpha-D-Man-(1->6)]-beta-D-Man-(1->4)-beta-D-GlcNAc-(1->4)-[alpha-L-Fuc-(1->6)]-beta-D-GlcNAc}-L-asparaginyl-[protein] + UDP-alpha-D-galactose => an N(4)-{beta-D-Gal-(1->4)-beta-D-GlcNAc-(1->2)-alpha-D-Man-(1->3)-[beta-D-GlcNAc-(1->4)]-[beta-D-Gal-(1->4)-beta-D-GlcNAc-(1->2)-alpha-D-Man-(1->6)]-beta-D-Man-(1->4)-beta-D-GlcNAc-(1->4)-[alpha-L-Fuc-(1->6)]-beta-D-GlcNAc}-L-asparaginyl-[protein] + UDP + H(+) [RHEA:83935] PMID:29133956
  an N(4)-{beta-D-GlcNAc-(1->2)-alpha-D-Man-(1->3)-[beta-D-Gal-(1->4)-beta-D-GlcNAc-(1->2)-alpha-D-Man-(1->6)]-beta-D-Man-(1->4)-beta-D-GlcNAc-(1->4)-[alpha-L-Fuc-(1->6)]-beta-D-GlcNAc}-L-asparaginyl-[protein] + UDP-alpha-D-galactose => an N(4)-{beta-D-Gal-(1->4)-beta-D-GlcNAc-(1->2)-alpha-D-Man-(1->3)-[beta-D-Gal-(1->4)-beta-D-GlcNAc-(1->2)-alpha-D-Man-(1->6)]-beta-D-Man-(1->4)-beta-D-GlcNAc-(1->4)-[alpha-L-Fuc-(1->6)]-beta-D-GlcNAc}-L-asparaginyl-[protein] + UDP + H(+) [RHEA:83939] PMID:29133956
  an N(4)-{beta-D-GlcNAc-(1->2)-alpha-D-Man-(1->3)-[beta-D-GlcNAc-(1->4)]-[beta-D-GlcNAc-(1->2)-alpha-D-Man-(1->6)]-beta-D-Man-(1->4)-beta-D-GlcNAc-(1->4)-[alpha-L-Fuc-(1->6)]-beta-D-GlcNAc}-L-asparaginyl-[protein] + UDP-alpha-D-galactose => an N(4)-{beta-D-Gal-(1->4)-beta-D-GlcNAc-(1->2)-alpha-D-Man-(1->3)-[beta-D-GlcNAc-(1->4)]-[beta-D-GlcNAc-(1->2)-alpha-D-Man-(1->6)]-beta-D-Man-(1->4)-beta-D-GlcNAc-(1->4)-[alpha-L-Fuc-(1->6)]-beta-D-GlcNAc}-L-asparaginyl-[protein] + UDP + H(+) [RHEA:83955] PMID:29133956
  an N(4)-{beta-D-GlcNAc-(1->2)-alpha-D-Man-(1->3)-[beta-D-GlcNAc-(1->2)-alpha-D-Man-(1->6)]-beta-D-Man-(1->4)-beta-D-GlcNAc-(1->4)-[alpha-L-Fuc-(1->6)]-beta-D-GlcNAc}-L-asparaginyl-[protein] + UDP-alpha-D-galactose => an N(4)-{beta-D-Gal-(1->4)-beta-D-GlcNAc-(1->2)-alpha-D-Man-(1->3)-[beta-D-GlcNAc-(1->2)-alpha-D-Man-(1->6)]-beta-D-Man-(1->4)-beta-D-GlcNAc-(1->4)-[alpha-L-Fuc-(1->6)]-beta-D-GlcNAc}-L-asparaginyl-[protein] + UDP + H(+) [RHEA:83959] PMID:29133956, PMID:38321209
  an N(4)-{beta-D-GlcNAc-(1->2)-alpha-D-Man-(1->3)-[beta-D-GlcNAc-(1->2)-alpha-D-Man-(1->6)]-beta-D-Man-(1->4)-beta-D-GlcNAc-(1->4)-[alpha-L-Fuc-(1->6)]-beta-D-GlcNAc}-L-asparaginyl-[protein] + UDP-alpha-D-galactose => an N(4)-{beta-D-GlcNAc-(1->2)-alpha-D-Man-(1->3)-[beta-D-Gal-(1->4)-beta-D-GlcNAc-(1->2)-alpha-D-Man-(1->6)]-beta-D-Man-(1->4)-beta-D-GlcNAc-(1->4)-[alpha-L-Fuc-(1->6)]-beta-D-GlcNAc}-L-asparaginyl-[protein] + UDP + H(+) [RHEA:83963] PMID:29133956, PMID:38321209
  N(4)-{beta-D-GlcNAc-(1->2)-alpha-D-Man-(1->3)-[beta-D-GlcNAc-(1->2)-alpha-D-Man-(1->6)]-beta-D-Man-(1->4)-beta-D-GlcNAc-(1->4)-beta-D-GlcNAc}-L-asparaginyl-[protein] + UDP-alpha-D-galactose => an N(4)-{beta-D-Gal-(1->4)-beta-D-GlcNAc-(1->2)-alpha-D-Man-(1->3)-[beta-D-GlcNAc-(1->2)-alpha-D-Man-(1->6)]-beta-D-Man-(1->4)-beta-D-GlcNAc-(1->4)-beta-D-GlcNAc}-L-asparaginyl-[protein] + UDP + H(+) [RHEA:83975] PMID:29133956, PMID:38321209
  an N(4)-{beta-D-GlcNAc-(1->2)-alpha-D-Man-(1->3)-[alpha-Neu5Ac-(2->6)-beta-D-Gal-(1->4)-beta-D-GlcNAc-(1->2)-alpha-D-Man-(1->6)]-beta-D-Man-(1->4)-beta-D-GlcNAc-(1->4)-[alpha-L-Fuc-(1->6)]-beta-D-GlcNAc}-L-asparaginyl-[protein] + UDP-alpha-D-galactose => an N(4)-{beta-D-Gal-(1->4)-beta-D-GlcNAc-(1->2)-alpha-D-Man-(1->3)-[alpha-Neu5Ac-(2->6)-beta-D-Gal-(1->4)-beta-D-GlcNAc-(1->2)-alpha-D-Man-(1->6)]-beta-D-Man-(1->4)-beta-D-GlcNAc-(1->4)-[alpha-L-Fuc-(1->6)]-beta-D-GlcNAc}-L-asparaginyl-[protein] + UDP + H(+) [RHEA:85259] PMID:37632720
  an N(4)-{beta-D-GlcNAc-(1->2)-alpha-D-Man-(1->3)-[alpha-Neu5Ac-(2->3)-beta-D-Gal-(1->4)-beta-D-GlcNAc-(1->2)-alpha-D-Man-(1->6)]-beta-D-Man-(1->4)-beta-D-GlcNAc-(1->4)-[alpha-L-Fuc-(1->6)]-beta-D-GlcNAc}-L-asparaginyl-[protein] + UDP-alpha-D-galactose => an N(4)-{beta-D-Gal-(1->4)-beta-D-GlcNAc-(1->2)-alpha-D-Man-(1->3)-[alpha-Neu5Ac-(2->3)-beta-D-Gal-(1->4)-beta-D-GlcNAc-(1->2)-alpha-D-Man-(1->6)]-beta-D-Man-(1->4)-beta-D-GlcNAc-(1->4)-[alpha-L-Fuc-(1->6)]-beta-D-GlcNAc}-L-asparaginyl-[protein] + UDP + H(+) [RHEA:85291] PMID:37632720
  an N(4)-{alpha-Neu5Ac-(2->3)-beta-D-Gal-(1->4)-beta-D-GlcNAc-(1->2)-alpha-D-Man-(1->3)-[beta-D-GlcNAc-(1->2)-alpha-D-Man-(1->6)]-beta-D-Man-(1->4)-beta-D-GlcNAc-(1->4)-[alpha-L-Fuc-(1->6)]-beta-D-GlcNAc}-L-asparaginyl-[protein] + UDP-alpha-D-galactose => an N(4)-{alpha-Neu5Ac-(2->3)-beta-D-Gal-(1->4)-beta-D-GlcNAc-(1->2)-alpha-D-Man-(1->3)-[beta-D-Gal-(1->4)-beta-D-GlcNAc-(1->2)-alpha-D-Man-(1->6)]-beta-D-Man-(1->4)-beta-D-GlcNAc-(1->4)-[alpha-L-Fuc-(1->6)]-beta-D-GlcNAc}-L-asparaginyl-[protein] + UDP + H(+) [RHEA:85271] PMID:37632720
  an N(4)-{beta-D-GlcNAc-(1->2)-alpha-D-Man-(1->3)-[beta-D-GlcNAc-(1->4)]-[alpha-Neu5Ac-(2->6)-beta-D-Gal-(1->4)-beta-D-GlcNAc-(1->2)-alpha-D-Man-(1->6)]-beta-D-Man-(1->4)-beta-D-GlcNAc-(1->4)-[alpha-L-Fuc-(1->6)]-beta-D-GlcNAc}-L-asparaginyl-[protein] + UDP-alpha-D-galactose => an N(4)-{beta-D-Gal-(1->4)-beta-D-GlcNAc-(1->2)-alpha-D-Man-(1->3)-[beta-D-GlcNAc-(1->4)]-[alpha-Neu5Ac-(2->6)-beta-D-Gal-(1->4)-beta-D-GlcNAc-(1->2)-alpha-D-Man-(1->6)]-beta-D-Man-(1->4)-beta-D-GlcNAc-(1->4)-[alpha-L-Fuc-(1->6)]-beta-D-GlcNAc}-L-asparaginyl-[protein] + UDP + H(+) [RHEA:85399] PMID:37632720
  an N(4)-{beta-D-GlcNAc-(1->2)-alpha-D-Man-(1->3)-[beta-D-GlcNAc-(1->4)]-[alpha-Neu5Ac-(2->3)-beta-D-Gal-(1->4)-beta-D-GlcNAc-(1->2)-alpha-D-Man-(1->6)]-beta-D-Man-(1->4)-beta-D-GlcNAc-(1->4)-[alpha-L-Fuc-(1->6)]-beta-D-GlcNAc}-L-asparaginyl-[protein] + UDP-alpha-D-galactose => an N(4)-{beta-D-Gal-(1->4)-beta-D-GlcNAc-(1->2)-alpha-D-Man-(1->3)-[beta-D-GlcNAc-(1->4)]-[alpha-Neu5Ac-(2->3)-beta-D-Gal-(1->4)-beta-D-GlcNAc-(1->2)-alpha-D-Man-(1->6)]-beta-D-Man-(1->4)-beta-D-GlcNAc-(1->4)-[alpha-L-Fuc-(1->6)]-beta-D-GlcNAc}-L-asparaginyl-[protein] + UDP + H(+) [RHEA:85387] PMID:37632720
  an N(4)-{alpha-Neu5Ac-(2->3)-beta-D-Gal-(1->4)-beta-D-GlcNAc-(1->2)-alpha-D-Man-(1->3)-[beta-D-GlcNAc-(1->4)]-[beta-D-GlcNAc-(1->2)-alpha-D-Man-(1->6)]-beta-D-Man-(1->4)-beta-D-GlcNAc-(1->4)-[alpha-L-Fuc-(1->6)]-beta-D-GlcNAc}-L-asparaginyl-[protein] + UDP-alpha-D-galactose => an N(4)-{alpha-Neu5Ac-(2->3)-beta-D-Gal-(1->4)-beta-D-GlcNAc-(1->2)-alpha-D-Man-(1->3)-[beta-D-GlcNAc-(1->4)]-[beta-D-Gal-(1->4)-beta-D-GlcNAc-(1->2)-alpha-D-Man-(1->6)]-beta-D-Man-(1->4)-beta-D-GlcNAc-(1->4)-[alpha-L-Fuc-(1->6)]-beta-D-GlcNAc}-L-asparaginyl-[protein] + UDP + H(+) [RHEA:85391] PMID:37632720
  N(4)-{beta-D-GlcNAc-(1->2)-alpha-D-Man-(1->3)-[alpha-D-Man-(1->3)-[alpha-D-Man-(1->6)]-alpha-D-Man-(1->6)]-beta-D-Man-(1->4)-beta-D-GlcNAc-(1->4)-beta-D-GlcNAc}-L-asparaginyl-[protein] + UDP-alpha-D-galactose => N(4)-{beta-D-Gal-(1->4)-beta-D-GlcNAc-(1->2)-alpha-D-Man-(1->3)-[alpha-D-Man-(1->3)-[alpha-D-Man-(1->6)]-alpha-D-Man-(1->6)]-beta-D-Man-(1->4)-beta-D-GlcNAc-(1->4)-beta-D-GlcNAc}-L-asparaginyl-[protein] + UDP + H(+) [RHEA:84127] PMID:36280670
  an N(4)-{beta-D-GlcNAc-(1->2)-alpha-D-Man-(1->3)-[beta-D-GlcNAc-(1->4)]-[alpha-Neu5Ac-(2->3)-beta-D-Gal-(1->4)-beta-D-GlcNAc-(1->2)-alpha-D-Man-(1->6)]-beta-D-Man-(1->4)-beta-D-GlcNAc-(1->4)-beta-D-GlcNAc}-L-asparaginyl-[protein] + UDP-alpha-D-galactose => an N(4)-{beta-D-Gal-(1->4)-beta-D-GlcNAc-(1->2)-alpha-D-Man-(1->3)-[beta-D-GlcNAc-(1->4)]-[alpha-Neu5Ac-(2->3)-beta-D-Gal-(1->4)-beta-D-GlcNAc-(1->2)-alpha-D-Man-(1->6)]-beta-D-Man-(1->4)-beta-D-GlcNAc-(1->4)-beta-D-GlcNAc}-L-asparaginyl-[protein] + UDP + H(+) [RHEA:85227]
  an N(4)-{beta-D-GlcNAc-(1->2)-alpha-D-Man-(1->3)-[beta-D-GlcNAc-(1->4)]-[alpha-Neu5Ac-(2->6)-beta-D-Gal-(1->4)-beta-D-GlcNAc-(1->2)-alpha-D-Man-(1->6)]-beta-D-Man-(1->4)-beta-D-GlcNAc-(1->4)-beta-D-GlcNAc}-L-asparaginyl-[protein] + UDP-alpha-D-galactose => an N(4)-{beta-D-Gal-(1->4)-beta-D-GlcNAc-(1->2)-alpha-D-Man-(1->3)-[beta-D-GlcNAc-(1->4)]-[alpha-Neu5Ac-(2->6)-beta-D-Gal-(1->4)-beta-D-GlcNAc-(1->2)-alpha-D-Man-(1->6)]-beta-D-Man-(1->4)-beta-D-GlcNAc-(1->4)-beta-D-GlcNAc}-L-asparaginyl-[protein] + UDP + H(+) [RHEA:85155]
  an N(4)-{alpha-Neu5Ac-(2->6)-beta-D-Gal-(1->4)-beta-D-GlcNAc-(1->2)-alpha-D-Man-(1->3)-[beta-D-GlcNAc-(1->4)]-[beta-D-GlcNAc-(1->2)-alpha-D-Man-(1->6)]-beta-D-Man-(1->4)-beta-D-GlcNAc-(1->4)-beta-D-GlcNAc}-L-asparaginyl-[protein] + UDP-alpha-D-galactose => an N(4)-{alpha-Neu5Ac-(2->6)-beta-D-Gal-(1->4)-beta-D-GlcNAc-(1->2)-alpha-D-Man-(1->3)-[beta-D-GlcNAc-(1->4)]-[beta-D-Gal-(1->4)-beta-D-GlcNAc-(1->2)-alpha-D-Man-(1->6)]-beta-D-Man-(1->4)-beta-D-GlcNAc-(1->4)-beta-D-GlcNAc}-L-asparaginyl-[protein] + UDP + H(+) [RHEA:85151]
  an N(4)-{beta-D-Gal-(1->4)-beta-D-GlcNAc-(1->2)-alpha-D-Man-(1->3)-[beta-D-GlcNAc-(1->4)]-[beta-D-GlcNAc-(1->2)-alpha-D-Man-(1->6)]-beta-D-Man-(1->4)-beta-D-GlcNAc-(1->4)-beta-D-GlcNAc}-L-asparaginyl-[protein] + UDP-alpha-D-galactose => an N(4)-{beta-D-Gal-(1->4)-beta-D-GlcNAc-(1->2)-alpha-D-Man-(1->3)-[beta-D-GlcNAc-(1->4)]-[beta-D-Gal-(1->4)-beta-D-GlcNAc-(1->2)-alpha-D-Man-(1->6)]-beta-D-Man-(1->4)-beta-D-GlcNAc-(1->4)-beta-D-GlcNAc}-L-asparaginyl-[protein] + UDP + H(+) [RHEA:85471]
  an N(4)-{alpha-Neu5Ac-(2->3)-beta-D-Gal-(1->4)-beta-D-GlcNAc-(1->2)-alpha-D-Man-(1->3)-[beta-D-GlcNAc-(1->4)]-[beta-D-GlcNAc-(1->2)-alpha-D-Man-(1->6)]-beta-D-Man-(1->4)-beta-D-GlcNAc-(1->4)-beta-D-GlcNAc}-L-asparaginyl-[protein] + UDP-alpha-D-galactose => an N(4)-{alpha-Neu5Ac-(2->3)-beta-D-Gal-(1->4)-beta-D-GlcNAc-(1->2)-alpha-D-Man-(1->3)-[beta-D-GlcNAc-(1->4)]-[beta-D-Gal-(1->4)-beta-D-GlcNAc-(1->2)-alpha-D-Man-(1->6)]-beta-D-Man-(1->4)-beta-D-GlcNAc-(1->4)-beta-D-GlcNAc}-L-asparaginyl-[protein] + UDP + H(+) [RHEA:85223]
  an N(4)-{beta-D-GlcNAc-(1->2)-alpha-D-Man-(1->3)-[alpha-D-Man-(1->6)]-beta-D-Man-(1->4)-beta-D-GlcNAc-(1->4)-beta-D-GlcNAc}-L-asparaginyl-[protein] + UDP-alpha-D-galactose => an N(4)-{beta-D-Gal-(1->4)-beta-D-GlcNAc-(1->2)-alpha-D-Man-(1->3)-[alpha-D-Man-(1->6)]-beta-D-Man-(1->4)-beta-D-GlcNAc-(1->4)-beta-D-GlcNAc}-L-asparaginyl-[protein] + UDP + H(+) [RHEA:84131] PMID:36280670
  N(4)-{beta-D-GlcNAc-(1->2)-alpha-D-Man-(1->3)-[beta-D-GlcNAc-(1->2)-alpha-D-Man-(1->6)]-beta-D-Man-(1->4)-beta-D-GlcNAc-(1->4)-beta-D-GlcNAc}-L-asparaginyl-[protein] + UDP-alpha-D-galactose => an N(4)-{beta-D-GlcNAc-(1->2)-alpha-D-Man-(1->3)-[beta-D-Gal-(1->4)-beta-D-GlcNAc-(1->2)-alpha-D-Man-(1->6)]-beta-D-Man-(1->4)-beta-D-GlcNAc-(1->4)-beta-D-GlcNAc}-L-asparaginyl-[protein] + UDP + H(+) [RHEA:83979] PMID:38321209
  an N(4)-{beta-D-GlcNAc-(1->2)-alpha-D-Man-(1->3)-[beta-D-Gal-(1->4)-beta-D-GlcNAc-(1->2)-alpha-D-Man-(1->6)]-beta-D-Man-(1->4)-beta-D-GlcNAc-(1->4)-beta-D-GlcNAc}-L-asparaginyl-[protein] + UDP-alpha-D-galactose => an N(4)-{beta-D-Gal-(1->4)-beta-D-GlcNAc-(1->2)-alpha-D-Man-(1->3)-[beta-D-Gal-(1->4)-beta-D-GlcNAc-(1->2)-alpha-D-Man-(1->6)]-beta-D-Man-(1->4)-beta-D-GlcNAc-(1->4)-beta-D-GlcNAc}-L-asparaginyl-[protein] + UDP + H(+) [RHEA:83983] PMID:38321209
  Cofactors: Mn(2+)
  Location: Golgi apparatus, Golgi stack membrane; Single-pass type II membrane protein. [Isoform Long]: Golgi apparatus, Golgi stack membrane; Single-pass type II membrane protein. Cell membrane; Single-pass type II membrane protein. Cell surface. Cell projection, filopodium. [Isoform Short]: Golgi apparatus, Golgi stack membrane; Single-pass type II membrane protein. [Processed beta-1,4-galactosyltransferase 1]: Secreted
  Function: Galactosyltransferase acting in the Golgi stacks. Catalyzes the transfer of galactose (Gal) from UDP-alpha-D-galactose in beta(1->4) linkage to the non-reducing terminal N-acetylglucosamine (GlcNAc) moieties of glycolipids and complex-type N-linked glycans (PubMed:16157350, PubMed:27872474, PubMed:29133956, PubMed:36280670, PubMed:37632720, PubMed:38321209). Adds one Gal residue to both GlcNAc beta(1->2)-linked to the alpha(1->3) and alpha(1->6) mannose antennae of complex-type N-glycans, enabling the formation of mono- and di-galactosylated glycoforms. Galactosylates complex-type N-glycans attached on the fragment crystallizable (Fc) of immunoglobulin-gamma isotypes (IgGs), a prerequisite for antibody glycan sialylation and related anti-inflammatory effector functions (PubMed:27872474, PubMed:29133956, PubMed:36280670, PubMed:37632720). Can also transfer a Gal residue to free GlcNAc to form N-acetyllactosamine (PubMed:16157350). With LALBA/alpha-lactalbumin forms the lactose synthase complex responsible for production of large amounts of lactose in the lactating mammary gland. Interaction with LALBA alters the sugar substrate specificity of the catalytic domain, enabling high affinity binding of glucose and its transformation to lactose (PubMed:16157350).
  Function: [Isoform Long]: The cell surface form functions as a recognition molecule during a variety of cell to cell and cell to matrix interactions, like those occurring during development and egg fertilization, by binding to specific oligosaccharide ligands on opposing cells or in the extracellular matrix. Acts as a sperm receptor for ZP3 O-linked glycans on the zona pellucida leading to activation of G protein signaling and acrosome reaction.
  Function: [Processed beta-1,4-galactosyltransferase 1]: The secreted form is proficient in galactosyltransferase activity and could be involved in glycan remodeling in biological fluids.
  Evidence for the pathway: experimental (PMID:16157350, PMID:27872474, PMID:29133956, PMID:36280670)
Member: Beta-1,4-galactosyltransferase 2, gene B4GALT2, UniProt O60909, EC 2.4.1.-, 2.4.1.38, 2.4.1.22, 2.4.1.90
  D-glucose + UDP-alpha-D-galactose => lactose + UDP + H(+) [RHEA:12404] PMID:9405390
  an N-acetyl-beta-D-glucosaminyl derivative + UDP-alpha-D-galactose => a beta-D-galactosyl-(1->4)-N-acetyl-beta-D-glucosaminyl derivative + UDP + H(+) [RHEA:22932] PMID:9405390
  N-acetyl-D-glucosamine + UDP-alpha-D-galactose => beta-D-galactosyl-(1->4)-N-acetyl-D-glucosamine + UDP + H(+) [RHEA:17745] PMID:11588157, PMID:9405390
  Cofactors: Mn(2+)
  Location: Golgi apparatus, Golgi stack membrane; Single-pass type II membrane protein
  Function: Responsible for the synthesis of complex-type N-linked oligosaccharides in many glycoproteins as well as the carbohydrate moieties of glycolipids (PubMed:9405390). Can produce lactose (PubMed:9405390).
Member: Beta-1,4-galactosyltransferase 3, gene B4GALT3, UniProt O60512, EC 2.4.1.-, 2.4.1.38, 2.4.1.90, 2.4.1.275
  an N-acetyl-beta-D-glucosaminyl derivative + UDP-alpha-D-galactose => a beta-D-galactosyl-(1->4)-N-acetyl-beta-D-glucosaminyl derivative + UDP + H(+) [RHEA:22932] PMID:11588157, PMID:9405390
  N-acetyl-D-glucosamine + UDP-alpha-D-galactose => beta-D-galactosyl-(1->4)-N-acetyl-D-glucosamine + UDP + H(+) [RHEA:17745] PMID:9405390
  a beta-D-GlcNAc-(1->3)-beta-D-Gal-(1->4)-beta-D-Glc-(1<->1)-Cer(d18:1(4E)) + UDP-alpha-D-galactose => a neolactoside nLc4Cer(d18:1(4E)) + UDP + H(+) [RHEA:31499] PMID:9405390
  a beta-D-glucosylceramide + UDP-alpha-D-galactose => a beta-D-galactosyl-(1->4)-beta-D-glucosyl-(1<->1)-ceramide + UDP + H(+) [RHEA:62552] PMID:9405390
  a neolactoside IV(3)-beta-GlcNAc-nLc4Cer + UDP-alpha-D-galactose => a neolactoside nLc6Cer + UDP + H(+) [RHEA:62548] PMID:9405390
  Cofactors: Mn(2+)
  Location: Golgi apparatus, Golgi stack membrane; Single-pass type II membrane protein
  Evidence for the pathway: experimental (PMID:11588157, PMID:9405390)
Member: Beta-1,4-galactosyltransferase 4, gene B4GALT4, UniProt O60513, EC 2.4.1.-, 2.4.1.275, 2.4.1.90
  N-acetyl-D-glucosamine + UDP-alpha-D-galactose => beta-D-galactosyl-(1->4)-N-acetyl-D-glucosamine + UDP + H(+) [RHEA:17745] PMID:9792633
  a beta-D-GlcNAc-(1->3)-beta-D-Gal-(1->4)-beta-D-Glc-(1<->1)-Cer(d18:1(4E)) + UDP-alpha-D-galactose => a neolactoside nLc4Cer(d18:1(4E)) + UDP + H(+) [RHEA:31499] PMID:9792633
  3-O-{beta-D-galactosyl-(1->3)-[6-O-sulfo-N-acetyl-beta-D-glucosaminyl-(1->6)]-N-acetyl-alpha-D-galactosaminyl}-L-seryl-[protein] + UDP-alpha-D-galactose => 3-O-{beta-D-galactosyl-(1->3)-[beta-D-galactosyl-(1->4)-6-O-sulfo-N-acetyl-beta-D-glucosaminyl-(1->6)]-N-acetyl-alpha-D-galactosaminyl}-L-seryl-[protein] + UDP + H(+) [RHEA:67948] PMID:12511560
  3-O-{beta-D-galactosyl-(1->3)-[6-O-sulfo-N-acetyl-beta-D-glucosaminyl-(1->6)]-N-acetyl-alpha-D-galactosaminyl}-L-threonyl-[protein] + UDP-alpha-D-galactose => 3-O-{beta-D-galactosyl-(1->3)-[beta-D-galactosyl-(1->4)-6-O-sulfo-N-acetyl-beta-D-glucosaminyl-(1->6)]-N-acetyl-alpha-D-galactosaminyl}-L-threonyl-[protein] + UDP + H(+) [RHEA:67872] PMID:12511560
  an N(4)-{6-O-sulfo-beta-D-GlcNAc-(1->2)-alpha-D-Man-(1->3)-[beta-D-GlcNAc-(1->2)-alpha-D-Man-(1->6)]-beta-D-Man-(1->4)-beta-D-GlcNAc-(1->4)-beta-D-GlcNAc}-L--asparaginyl-[protein] + 2 UDP-alpha-D-galactose => an N(4)-{beta-D-Gal-(1->4)-6-O-sulfo-beta-D-GlcNAc-(1->2)-alpha-D-Man-(1->3)-[beta-D-Gal-(1->4)-beta-D-GlcNAc-(1->2)-alpha-D-Man-(1->6)]-beta-D-Man-(1->4)-beta-D-GlcNAc-(1->4)-beta-D-GlcNAc}-L-asparaginyl-[protein] + 2 UDP + 2 H(+) [RHEA:84279] PMID:35939855
  Cofactors: Mn(2+)
  Regulation: Up-regulated by LALBA.
  Location: Golgi apparatus membrane; Single-pass type II membrane protein. Secreted
  Function: Galactose (Gal) transferase involved in the synthesis of terminal N-acetyllactosamine (LacNac) unit present on glycan chains of glycoproteins and glycosphingolipids (PubMed:12511560, PubMed:17690104, PubMed:32827291, PubMed:9792633). Catalyzes the transfer of Gal residue via a beta1->4 linkage from UDP-Gal to the non-reducing terminal N-acetyl glucosamine 6-O-sulfate (6-O-sulfoGlcNAc) in the linearly growing chain of both N- and O-linked keratan sulfate proteoglycans. Cooperates with B3GNT7 N-acetyl glucosamine transferase and CHST6 and CHST1 sulfotransferases to construct and elongate mono- and disulfated disaccharide units [->3Galbeta1->4(6-sulfoGlcNAcbeta)1->] and [->3(6-sulfoGalbeta)1->4(6-sulfoGlcNAcbeta)1->] within keratan sulfate polymer (PubMed:17690104). Transfers Gal residue via a beta1->4 linkage to terminal 6-O-sulfoGlcNAc within the LacNac unit of core 2 O-glycans forming 6-sulfo-sialyl-Lewis X (sLex). May contribute to the generation of sLex epitope on mucin-type glycoproteins that serve as ligands for SELL/L-selectin, a major regulator of leukocyte migration (PubMed:12511560). In the biosynthesis pathway of neolacto-series glycosphingolipids, transfers Gal residue via a beta1->4 linkage to terminal GlcNAc of a lactotriaosylceramide (Lc3Cer) acceptor to form a neolactotetraosylceramide (PubMed:9792633). Efficiently galactosylates both non-sulfated and 6-O-sulfated terminal GlcNAc moities on G0 complex-type N-glycans.
  Evidence for the pathway: curator inference (PMID:12511560)
Member: Beta-1,4-galactosyltransferase 5, gene B4GALT5, UniProt O43286, EC 2.4.1.-, 2.4.1.274
  a beta-D-glucosyl-(1<->1')-N-acylsphing-4-enine + UDP-alpha-D-galactose => a beta-D-Gal-(1->4)-beta-D-Glc-(1<->1)-Cer(d18:1(4E)) + UDP + H(+) [RHEA:31495] PMID:24498430
  Cofactors: Mn(2+)
  Location: Golgi apparatus, Golgi stack membrane; Single-pass type II membrane protein. Golgi apparatus
  Function: Catalyzes the synthesis of lactosylceramide (LacCer) via the transfer of galactose from UDP-galactose to glucosylceramide (GlcCer) (PubMed:24498430). LacCer is the starting point in the biosynthesis of all gangliosides (membrane-bound glycosphingolipids) which play pivotal roles in the CNS including neuronal maturation and axonal and myelin formation (By similarity). Plays a role in the glycosylation of BMPR1A and regulation of its protein stability (By similarity). Essential for extraembryonic development during early embryogenesis (By similarity).
Member: Beta-1,4-galactosyltransferase 6, gene B4GALT6, UniProt Q9UBX8, EC 2.4.1.-, 2.4.1.274
  a beta-D-glucosyl-(1<->1')-N-acylsphing-4-enine + UDP-alpha-D-galactose => a beta-D-Gal-(1->4)-beta-D-Glc-(1<->1)-Cer(d18:1(4E)) + UDP + H(+) [RHEA:31495] PMID:1551920, PMID:24498430, PMID:3099851
  Cofactors: Mn(2+), Mg(2+)
  Regulation: Inhibited by EDTA.
  Location: Golgi apparatus, Golgi stack membrane; Single-pass type II membrane protein
  Function: Catalyzes the synthesis of lactosylceramide (LacCer) via the transfer of galactose from UDP-galactose to glucosylceramide (GlcCer) (PubMed:1551920, PubMed:24498430, PubMed:3099851). LacCer is the starting point in the biosynthesis of all gangliosides (membrane-bound glycosphingolipids) which play pivotal roles in the CNS including neuronal maturation and axonal and myelin formation (By similarity).
Member: Beta-1,4-galactosyltransferase 7, gene B4GALT7, UniProt Q9UBV7, EC 2.4.1.-, 2.4.1.133
  3-O-(beta-D-xylosyl)-L-seryl-[protein] + UDP-alpha-D-galactose = 3-O-(beta-D-galactosyl-(1->4)-beta-D-xylosyl)-L-seryl-[protein] + UDP + H(+) [RHEA:15297] PMID:24052259
  Cofactors: Mn(2+)
  Location: Golgi apparatus, Golgi stack membrane; Single-pass type II membrane protein
  Function: Required for the biosynthesis of the tetrasaccharide linkage region of proteoglycans, especially for small proteoglycans in skin fibroblasts.
Member: Beta-1,4-glucuronyltransferase 1, gene B4GAT1, UniProt O43505, EC 2.4.1.-
  3-O-[beta-D-Xyl-(1->4)-Rib-ol-P-Rib-ol-P-3-beta-D-GalNAc-(1->3)-beta-D-GlcNAc-(1->4)-(O-6-P-alpha-D-Man)]-Thr-[protein] + UDP-alpha-D-glucuronate = 3-O-[beta-D-GlcA-(1->3)-beta-D-Xyl-(1->4)-Rib-ol-P-Rib-ol-P-3-beta-D-GalNAc-(1->3)-beta-D-GlcNAc-(1->4)-(O-6-P-alpha-D-Man)]-Thr-[protein] + UDP + H(+) [RHEA:46860] PMID:19587235, PMID:23359570, PMID:25279697, PMID:25279699
  Cofactors: Mn(2+)
  Location: Golgi apparatus membrane; Single-pass type II membrane protein
  Function: Beta-1,4-glucuronyltransferase involved in O-mannosylation of alpha-dystroglycan (DAG1) (PubMed:19587235, PubMed:23359570, PubMed:25279697, PubMed:25279699). Transfers a glucuronic acid (GlcA) residue onto a xylose (Xyl) acceptor to produce the glucuronyl-beta-1,4-xylose-beta disaccharide primer, which is further elongated by LARGE1, during synthesis of phosphorylated O-mannosyl glycan (PubMed:25279697, PubMed:25279699). Phosphorylated O-mannosyl glycan is a carbohydrate structure present in alpha-dystroglycan (DAG1), which is required for binding laminin G-like domain-containing extracellular proteins with high affinity (PubMed:25279697, PubMed:25279699). Required for axon guidance; via its function in O-mannosylation of alpha-dystroglycan (DAG1) (By similarity).
  Evidence for the pathway: experimental (PMID:25279697, PMID:25279699, PMID:9405606)
Member: Glycoprotein-N-acetylgalactosamine 3-beta-galactosyltransferase 1, gene C1GALT1, UniProt Q9NS00, EC 2.4.1.122
  an N-acetyl-alpha-D-galactosaminyl derivative + UDP-alpha-D-galactose = a beta-D-galactosyl-(1->3)-N-acetyl-alpha-D-galactosaminyl derivative + UDP + H(+) [RHEA:15621] PMID:11677243
  a 3-O-[N-acetyl-alpha-D-galactosaminyl]-L-threonyl-[protein] + UDP-alpha-D-galactose => a 3-O-[beta-D-galactosyl-(1->3)-N-acetyl-alpha-D-galactosaminyl]-L-threonyl-[protein] + UDP + H(+) [RHEA:56196]
  a 3-O-[N-acetyl-alpha-D-galactosaminyl]-L-seryl-[protein] + UDP-alpha-D-galactose => a 3-O-[beta-D-galactosyl-(1->3)-N-acetyl-alpha-D-galactosaminyl]-L-seryl-[protein] + UDP + H(+) [RHEA:56200]
  Cofactors: Mn(2+)
  Location: Membrane; Single-pass type II membrane protein
  Evidence for the pathway: experimental (PMID:11677243)
Member: D-ribitol-5-phosphate cytidylyltransferase, gene CRPPA, UniProt A4D126, EC 2.7.7.40
  D-ribitol 5-phosphate + CTP + H(+) = CDP-L-ribitol + diphosphate [RHEA:12456] PMID:26687144, PMID:26923585, PMID:27130732
  D-ribose 5-phosphate + CTP + H(+) = CDP-D-ribose + diphosphate [RHEA:53872] PMID:26687144, PMID:27130732
  D-ribulose 5-phosphate + CTP + H(+) = CDP-D-ribulose + diphosphate [RHEA:53612] PMID:26687144
  Location: Cytoplasm, cytosol
  Function: Cytidylyltransferase required for protein O-linked mannosylation (PubMed:22522420, PubMed:22522421, PubMed:26687144, PubMed:26923585, PubMed:27130732, PubMed:27601598). Catalyzes the formation of CDP-ribitol nucleotide sugar from D-ribitol 5-phosphate (PubMed:26687144, PubMed:26923585, PubMed:27130732). CDP-ribitol is a substrate of FKTN during the biosynthesis of the phosphorylated O-mannosyl trisaccharide (N-acetylgalactosamine-beta-3-N-acetylglucosamine-beta-4-(phosphate-6-)mannose), a carbohydrate structure present in alpha-dystroglycan (DAG1), which is required for binding laminin G-like domain-containing extracellular proteins with high affinity (PubMed:26687144, PubMed:26923585, PubMed:27130732). Shows activity toward other pentose phosphate sugars and mediates formation of CDP-ribulose or CDP-ribose using CTP and ribulose-5-phosphate or ribose-5-phosphate, respectively (PubMed:26687144). Not Involved in dolichol production (PubMed:26687144).
  Evidence for the pathway: experimental (PMID:26687144, PMID:26923585, PMID:27130732)
Member: Dolichyl-diphosphooligosaccharide--protein glycosyltransferase subunit DAD1, gene DAD1, UniProt P61803
  Location: Endoplasmic reticulum membrane; Multi-pass membrane protein
  Function: Subunit of the oligosaccharyl transferase (OST) complex that catalyzes the initial transfer of a defined glycan (Glc(3)Man(9)GlcNAc(2) in eukaryotes) from the lipid carrier dolichol-pyrophosphate to an asparagine residue within an Asn-Xaa-Ser/Thr consensus motif in nascent polypeptide chains, the first step in protein N-glycosylation (PubMed:22467853, PubMed:31831667). N-glycosylation occurs cotranslationally and the complex associates with the Sec61 complex at the channel-forming translocon complex that mediates protein translocation across the endoplasmic reticulum (ER). All subunits are required for a maximal enzyme activity (By similarity). Required for the assembly of both SST3A- and SS3B-containing OST complexes. Loss of the DAD1 protein triggers apoptosis (PubMed:22467853).
  Evidence for the pathway: experimental (PMID:31831667)
Member: Dolichyl-diphosphooligosaccharide--protein glycosyltransferase 48 kDa subunit, gene DDOST, UniProt P39656
  Location: Endoplasmic reticulum membrane; Single-pass type I membrane protein
  Function: Subunit of the oligosaccharyl transferase (OST) complex that catalyzes the initial transfer of a defined glycan (Glc(3)Man(9)GlcNAc(2) in eukaryotes) from the lipid carrier dolichol-pyrophosphate to an asparagine residue within an Asn-Xaa-Ser/Thr consensus motif in nascent polypeptide chains, the first step in protein N-glycosylation (PubMed:31831667). N-glycosylation occurs cotranslationally and the complex associates with the Sec61 complex at the channel-forming translocon complex that mediates protein translocation across the endoplasmic reticulum (ER). All subunits are required for a maximal enzyme activity (By similarity). Required for the assembly of both SST3A- and SS3B-containing OST complexes (PubMed:22467853).
  Evidence for the pathway: experimental (PMID:31831667)
Member: Dehydrodolichyl diphosphate synthase complex subunit DHDDS, gene DHDDS, UniProt Q86SQ9, EC 2.5.1.87
  n isopentenyl diphosphate + (2E,6E)-farnesyl diphosphate = a di-trans,poly-cis-polyprenyl diphosphate + n diphosphate [RHEA:53008] PMID:25066056, PMID:28842490, PMID:32817466, PMID:33077723
  Cofactors: Mg(2+)
  Regulation: Activated by phospholipids including cardiolipin, phosphatidylcholine, phosphatidylethanolamine, phosphatidylinositol and phosphatidylserine.
  Location: Endoplasmic reticulum membrane; Peripheral membrane protein
  Evidence for the pathway: experimental (PMID:25066056)
Member: Polyprenol dehydrogenase, gene DHRSX, UniProt Q8N5I4, EC 1.1.1.441
  a di-trans,poly-cis-polyprenol + NAD(+) => a di-trans,poly-cis-polyprenal + NADH + H(+) [RHEA:80719] PMID:38821050
  a di-trans,poly-cis-polyprenol + NADP(+) => a di-trans,poly-cis-polyprenal + NADPH + H(+) [RHEA:80723] PMID:38821050
  a di-trans,poly-cis-dolichal + NADPH + H(+) => a di-trans,poly-cis-dolichol + NADP(+) [RHEA:80731] PMID:38821050
  a di-trans,poly-cis-dolichal + NADH + H(+) => a di-trans,poly-cis-dolichol + NAD(+) [RHEA:80735] PMID:38821050
  Location: Lipid droplet. Secreted
  Function: Oxidoreductase that plays a key role in early steps of protein N-linked glycosylation by mediating two non-consecutive steps in dolichol biosynthesis (PubMed:38821050). Acts both as a NAD(+)-dependent dehydrogenase and as a NADPH-dependent reductase during the conversion of polyprenol into dolichol (PubMed:38821050). First catalyzes the NAD(+)-dependent dehydrogenation of polyprenol into polyprenal; polyprenal is then reduced into dolichal by SRD5A3 (PubMed:38821050). It then catalyzes the NADPH-dependent reduction of dolichal into dolichol (PubMed:38821050). May also acts as a positive regulator of starvation-induced autophagy (PubMed:25076851).
  Evidence for the pathway: experimental (PMID:38821050)
Member: Dolichol kinase, gene DOLK, UniProt Q9UPQ8, EC 2.7.1.108
  a di-trans,poly-cis-dolichol + CTP => a di-trans,poly-cis-dolichyl phosphate + CDP + H(+) [RHEA:13133] PMID:12213788, PMID:16923818, PMID:17273964, PMID:22242004
  Location: Endoplasmic reticulum membrane; Multi-pass membrane protein
  Function: Catalyzes CTP-mediated phosphorylation of dolichol, the terminal step in de novo dolichyl monophosphate (Dol-P) biosynthesis (PubMed:12213788, PubMed:16923818, PubMed:17273964, PubMed:22242004). Dol-P is a lipid carrier essential for the synthesis of N-linked and O-linked oligosaccharides and for GPI anchors (PubMed:12213788).
  Evidence for the pathway: experimental (PMID:12213788)
Member: Dolichyldiphosphatase 1, gene DOLPP1, UniProt Q86YN1, EC 3.6.1.43
  a di-trans,poly-cis-dolichyl diphosphate + H2O = a di-trans,poly-cis-dolichyl phosphate + phosphate + H(+) [RHEA:14385]
  Location: Endoplasmic reticulum membrane; Multi-pass membrane protein
Member: UDP-N-acetylglucosamine--dolichyl-phosphate N-acetylglucosaminephosphotransferase, gene DPAGT1, UniProt Q9H3H5, EC 2.7.8.15
  a di-trans,poly-cis-dolichyl phosphate + UDP-N-acetyl-alpha-D-glucosamine => an N-acetyl-alpha-D-glucosaminyl-diphospho-di-trans,poly-cis-dolichol + UMP [RHEA:13289] PMID:29459785, PMID:30388443, PMID:9451016
  Cofactors: Mg(2+)
  Regulation: Inhibited by natural nucleoside antibiotic tunicamycin, which acts as a structural analog and competitor of UDP-GlcNAc (PubMed:29459785, PubMed:30388443, PubMed:9451016). Activated by mannosylphosphoryldolichol and phospholipids such as phosphatidylglycerol and phosphatidylcholine (Probable).
  Location: Endoplasmic reticulum membrane; Multi-pass membrane protein
  Evidence for the pathway: experimental (PMID:29459785, PMID:30388443, PMID:9451016)
Member: Dolichol-phosphate mannosyltransferase subunit 1, gene DPM1, UniProt O60762, EC 2.4.1.83
  a di-trans,poly-cis-dolichyl phosphate + GDP-alpha-D-mannose => a di-trans,poly-cis-dolichyl beta-D-mannosyl phosphate + GDP [RHEA:21184] PMID:10835346
  Cofactors: Mg(2+), Mn(2+), Ca(2+)
  Location: Endoplasmic reticulum
  Evidence for the pathway: curator inference (PMID:10835346)
Member: Dolichol phosphate-mannose biosynthesis regulatory protein, gene DPM2, UniProt O94777
  Location: Endoplasmic reticulum membrane; Multi-pass membrane protein
  Function: Regulates the biosynthesis of dolichol phosphate-mannose (PubMed:10835346). Regulatory subunit of the dolichol-phosphate mannose (DPM) synthase complex; essential for the ER localization and stable expression of DPM1 (PubMed:10835346). Part of the glycosylphosphatidylinositol-N-acetylglucosaminyltransferase (GPI-GnT) complex that catalyzes the transfer of N-acetylglucosamine from UDP-N-acetylglucosamine to phosphatidylinositol and participates in the first step of GPI biosynthesis (PubMed:16162815). May act by regulating the GPI-GNT complex (PubMed:10944123).
  Evidence for the pathway: experimental (PMID:10835346)
Member: Dolichol-phosphate mannosyltransferase subunit 3, gene DPM3, UniProt Q9P2X0
  Location: Endoplasmic reticulum membrane; Multi-pass membrane protein
  Function: Stabilizer subunit of the dolichol-phosphate mannose (DPM) synthase complex; tethers catalytic subunit DPM1 to the endoplasmic reticulum.
Member: Protein C-mannosyl-transferase DPY19L1, gene DPY19L1, UniProt Q2PZI1, EC 2.4.1.-
  L-tryptophyl-[protein] + a di-trans,poly-cis-dolichyl beta-D-mannosyl phosphate => 2-C-(alpha-D-mannosyl)-L-tryptophyl-[protein] + a di-trans,poly-cis-dolichyl phosphate + H(+) [RHEA:77219]
  Location: Endoplasmic reticulum membrane; Multi-pass membrane protein
  Function: C-mannosyltransferase that mediates the C-mannosylation tryptophan residues on target proteins. The reaction occurs on the luminal side of the endoplasmic reticulum and involves the transfer of a mannose unit from a dolichylphosphate mannose (Dol-P-Man) donor to an acceptor protein containing a WxxW consensus sequence (By similarity). C-mannosylates the first two tryptophans in the WxxWxxWxxC motif in thrombospondin (TSP) type-1 of UNC5A (By similarity). Regulates neurite extension during development (By similarity).
  Evidence for the pathway: by similarity
Member: Protein C-mannosyl-transferase DPY19L3, gene DPY19L3, UniProt Q6ZPD9, EC 2.4.1.-
  L-tryptophyl-[protein] + a di-trans,poly-cis-dolichyl beta-D-mannosyl phosphate => 2-C-(alpha-D-mannosyl)-L-tryptophyl-[protein] + a di-trans,poly-cis-dolichyl phosphate + H(+) [RHEA:77219] PMID:26764097, PMID:29405629
  Location: Endoplasmic reticulum membrane; Multi-pass membrane protein. [Isoform 2]: Endoplasmic reticulum membrane; Multi-pass membrane protein
  Function: C-mannosyltransferase that mediates C-mannosylation of tryptophan residues on target proteins. The reaction occurs on the luminal side of the endoplasmic reticulum and involves the transfer of a mannose unit from a dolichylphosphate mannose (Dol-P-Man) donor to an acceptor protein containing a WxxW or WxxC consensus sequence (PubMed:26764097, PubMed:29405629). C-mannosylates RSPO1, a Wnt signaling regulator, preferentially at the first Trp residue in the sequence WxxW (PubMed:26764097, PubMed:29405629). C-mannosylates the netrin receptor UNC5A, preferentially at the third tryptophan of WxxWxxWxxC sequence (By similarity).
  Function: [Isoform 2]: Has no C-mannosyltransferase activity.
  Evidence for the pathway: experimental (PMID:26764097, PMID:29405629)

Pathway: protein glycosylation (protein modification) in Homo sapiens (Human). (part 2 of 6)
